SynGO synapse annotation of Inpp4a
GO-CAM causal activity model. Organism: Mus musculus.
Rationale: Figure 4: biochemical fractions of striata from wildtype and INPP4A-knockout mice showed INPP4A localized to the PSD and that its knockout increased NR1 and (phosphorylated) NR2B expression levels. Experimental description: Results, Figure 4a legend: "Increased NR1 and NR2B at the PSD in the absence of INPP4A. PSD and non-PSD (Sup) fractions were prepared from striata of wild-type and Inpp4a-/- (KO) mice." antibody: Anti-INPP4A pAb from Santa Cruz
Gene products: Inpp4a

Annotated activities:
1. activity of Inpp4a [PMID 20463662]
   part of: regulation of postsynaptic membrane neurotransmitter receptor levels (occurs in glutamatergic synapse (part of striatum)) [PMID 20463662]